Variant: DBT deficiency
KEGG variant 1629v1, Homo sapiens
Type: Loss of function
Gene: DBT  dihydrolipoamide branched chain transacylase E2

Variations:
* mutations; OmimVar: 605862

Networks:
* Valine, leucine and isoleucine degradation (nt06024)

Diseases:
* Maple syrup urine disease (H00172)

References:
* Tsuruta M et al. Molecular basis of intermittent maple syrup urine disease: novel mutations in the E2 gene of the branched-chain alpha-keto acid dehydrogenase complex. J Hum Genet 43:91-100 (1998) PMID:9621512
